Automatic matches of the figure's words to Homo sapiens gene names (unchecked): HLA-DRB1, MTDH, SQSTM1, NCOR1, NCOR2, HDAC1, HDAC2, HDAC3, AATF

Caption: Schematic representation of major steps of SILAC analysis to identify phosphopeptides that are altered after treatment with MELK inhibitor OTSSP167 in melanoma cell lines (A375 and M14). B. Venn diagram showing commonly identified proteins that overlap with previously identified BRAFV00E and MEK targets. C. Consensus site for MELK-mediated phosphorylation amino acid recognition motif is shown. D. Consensus site for MELK-mediated phosphorylation, recognition motif based on amino acid hydrophobicity is shown. E. Ingenuity pathway analysis of the MELK targets identified by SILAC analysis revealed eight NF-κB regulatory proteins that showed downregulated phosphorylation after treatment with MELK inhibitor OTSSP167. F. Site of phosphorylation on NF-κB regulatory proteins for which reduced phosphorylation was observed in SILAC for melanoma cell lines, A375 and M14, after treatment with MELK inhibitor OTSSP167. See also , , , and .
Paper: MELK promotes melanoma growth by stimulating the NF-κB pathway. Radoslav Janostiak, et al. Cell Rep. ;21(10):2829-2841. PMC5726781, F4
Pathway figure: MELK promotes melanoma growth by stimulating the NFKB pathway
